AK1 (Homo sapiens): relations recorded in PathBank
The pairs below are inferred automatically from reactions and complexes. Any citations are for those, not for the pair itself.

AK1 catalyses a step that follows the step catalysed by AARS1; AARS2; ACSS1; ACSS2 [PMID 10843999, 12623130]; ASNS [PMID 2564390, 2886907]; ASS1 [PMID 518841, 6766737]; CARS1; DARS1; EARS2; ENPP1 [PMID 1315502]; EPRS1 [PMID 1556743, 1988429, 2227938, 3290852, 8188258]; FARSA; FARSB; GARS1; HARS1; HARS2; IARS1; KARS1; LARS1; MARS1; NADSYN1 [PMID 12547821]; NARS1; QARS1; RARS1; RARS2.
AK1 catalyses a step that follows the step catalysed by SARS1; SEPHS2; TARS1; TPK1; VARS1; WARS1; WARS2; YARS1.
AK1 catalyses a step that precedes the step catalysed by NT5C; PKLR [PMID 3126495].